OptFlux repository model iBT721: Cofactor and Prosthetic Group Biosynthesis
Organism: Lactiplantibacillus plantarum WCFS1
12 reactions and 13 genes.

- Dimethylallyl diphosphate + Isopentenyl diphosphate → Geranyl diphosphate + Diphosphate in the cytosol. dimethylallyltranstransferase (EC 2.5.1.1), encoded by lp_1602.
- Geranyl diphosphate + Isopentenyl diphosphate → Farnesyl diphosphate + Diphosphate in the cytosol. geranyltranstransferase (EC 2.5.1.10), encoded by lp_1602.
- ATP + L Cysteine + L Glutamate → ADP + gamma L Glutamyl L cysteine + H + Phosphate in the cytosol. glutamate cysteine ligase (EC 6.3.2.2), encoded by lp_2336 or lp_2324.
- 2 Reduced glutathione + Nicotinamide adenine dinucleotide phosphate ⇌ Oxidized glutathione + H + Nicotinamide adenine dinucleotide phosphate reduced in the cytosol. glutathione disulfide reductase (EC 1.8.1.7), encoded by lp_0369 or lp_3267 or lp_1253 or lp_1822.
- 4 Methyl 5 2 hydroxyethyl thiazole + ATP → 4 Methyl 5 2 phosphoethyl thiazole + ADP + H in the cytosol. hydroxyethylthiazole kinase (EC 2.7.1.50), encoded by lp_0113.
- 4 Amino 5 hydroxymethyl 2 methylpyrimidine + ATP → 4 Amino 2 methyl 5 phosphomethylpyrimidine + ADP + H in the cytosol. hydroxymethylpyrimidine kinase ATP (EC 2.7.1.49), encoded by lp_0114.
- 4 Amino 2 methyl 5 phosphomethylpyrimidine + ATP → 2 Methyl 4 amino 5 hydroxymethylpyrimidine diphosphate + ADP in the cytosol. phosphomethylpyrimidine kinase (EC 2.7.4.7), encoded by lp_0114.
- 5 Methyltetrahydrofolate + Nicotinamide adenine dinucleotide phosphate ⇌ 2 H + 5 10 Methylenetetrahydrofolate + Nicotinamide adenine dinucleotide phosphate reduced in the cytosol. methylenetetrahydrofolate reductase NADPH2 (EC 1.5.1.20), no gene assigned.
- ATP + Deamino NAD + Ammonium → AMP + H + Nicotinamide adenine dinucleotide + Diphosphate in the cytosol. NAD synthase nh4 (EC 6.3.1.5), encoded by lp_0566.
- 3 Octaprenyl 4 hydroxybenzoate + H → 2 Octaprenylphenol + CO2 in the cytosol. 3 octaprenyl 4 hydroxybenzoate carboxy lyase (EC 4.1.1.98), encoded by lp_0271.
- ATP + R Pantothenate → D 4 Phosphopantothenate + ADP + H in the cytosol. pantothenate kinase (EC 2.7.1.33), encoded by lp_0913.
- ATP + Thiamin → AMP + H + Thiamine diphosphate in the cytosol. thiamine diphosphokinase (EC 2.7.6.2), encoded by lp_1622.

Genes: lp_1602, lp_2336, lp_2324, lp_0369, lp_3267, lp_1253, lp_1822, lp_0113, lp_0114, lp_0566, lp_0271, lp_0913, lp_1622